Graphical abstract showing the main findings of this study
EGFR promotes the proliferation of quail follicular granulosa cells through the MAPK/extracellular signal-regulated kinase (ERK) signaling pathway. Yan Wu, et al. Cell Cycle. 2019;18(20):2742-2756. PMC6773241, Figure 8

A graphical abstract showing the main findings of this study. The EGFR gene is regulated by the transcription factor E2F4, and this regulation probably contributes to follicular development by promoting the EGFR/ERK signaling pathway.

Text mining of the figure suggests these Homo sapiens genes: E2F4, EGFR, HRAS, RAF1, MAPK3, MAPK1, MAK, MAP2K1, MAP2K2, PTGER4
